Absorptive hypercalciuria
KEGG disease H02340
Category: Inherited metabolic disorder

Absorptive hypercalciuria (AH) is a kidney stone-forming condition frequently complicated by bone loss. AH is characterized by intestinal hyperabsorption of calcium in the presence of normal serum calcium and iPTH. In the patients, eighteen base substitutions were identified in the soluble adenylate cyclase gene.

## Genes
ADCY10 (adenylate cyclase 10)

## Pathways
Apelin signaling pathway (hsa04371)
cAMP signaling pathway (hsa04024)

## Classification
Human diseases in ICD-11 classification > 21 Symptoms, signs or clinical findings, not elsewhere classified > Symptoms, signs or clinical findings of the genitourinary system > Clinical findings on examination of urine, without diagnosis > MF98  Abnormal levels of serum electrolytes in the urine

## Cross-references
ICD-11: MF98.0
MeSH: C564600 C562790
OMIM: 143870 607258

## References
Reed BY et al. Identification and characterization of a gene with base substitutions associated with the absorptive hypercalciuria phenotype and low spinal bone density. J Clin Endocrinol Metab 87:1476-85 (2002) doi:10.1210/jcem.87.4.8300
